Organism: Thermobifida fusca (strain YX)

Sub-pathway: CoA from (R)-pantothenate
Step 1 of 5: Pantothenate kinase, gene coaA (Tfu_2610), UniProt Q47LM9, EC 2.7.1.33
  (R)-pantothenate + ATP = (R)-4'-phosphopantothenate + ADP + H(+) [RHEA:16373]
  Location: Cytoplasm
  Evidence for the pathway: by sequence model
Step 1 of 5: Type III pantothenate kinase, gene coaX (Tfu_2882), UniProt Q47KV7, EC 2.7.1.33
  (R)-pantothenate + ATP = (R)-4'-phosphopantothenate + ADP + H(+) [RHEA:16373]
  Cofactors: NH4(+), K(+)
  Location: Cytoplasm
  Evidence for the pathway: by sequence model
Step 4 of 5: Phosphopantetheine adenylyltransferase, gene coaD (Tfu_0648), UniProt Q47S81, EC 2.7.7.3
  (R)-4'-phosphopantetheine + ATP + H(+) = 3'-dephospho-CoA + diphosphate [RHEA:19801]
  Cofactors: Mg(2+)
  Location: Cytoplasm
  Function: Reversibly transfers an adenylyl group from ATP to 4'-phosphopantetheine, yielding dephospho-CoA (dPCoA) and pyrophosphate.
  Evidence for the pathway: by sequence model
Step 5 of 5: Dephospho-CoA kinase, gene coaE (Tfu_1192), UniProt Q47QN9, EC 2.7.1.24
  3'-dephospho-CoA + ATP = ADP + CoA + H(+) [RHEA:18245]
  Location: Cytoplasm
  Evidence for the pathway: by sequence model

Pathway: coenzyme A biosynthesis (cofactor biosynthesis) in Thermobifida fusca (strain YX).
